Pathway: malonyl-CoA biosynthesis
Organism: Bacillus licheniformis (strain ATCC 14580 / DSM 13 / JCM 2505 / CCUG 7422 / NBRC 12200 / NCIMB 9375 / NCTC 10341 / NRRL NRS-1264 / Gibson 46)

Class: Lipid metabolism

Sub-pathway: malonyl-CoA from acetyl-CoA
Step 1 of 1: Acetyl-coenzyme A carboxylase carboxyl transferase subunit alpha, gene accA (BLi03069), UniProt Q65G81, EC 2.1.3.15
  N(6)-carboxybiotinyl-L-lysyl-[protein] + acetyl-CoA = N(6)-biotinyl-L-lysyl-[protein] + malonyl-CoA [RHEA:54728]
  Location: Cytoplasm
  Evidence for the pathway: by sequence model
Step 1 of 1: Acetyl-coenzyme A carboxylase carboxyl transferase subunit beta, gene accD (BLi03070), UniProt Q65G80, EC 2.1.3.15
  N(6)-carboxybiotinyl-L-lysyl-[protein] + acetyl-CoA = N(6)-biotinyl-L-lysyl-[protein] + malonyl-CoA [RHEA:54728]
  Cofactors: Zn(2+)
  Location: Cytoplasm
  Function: Component of the acetyl coenzyme A carboxylase (ACC) complex. Biotin carboxylase (BC) catalyzes the carboxylation of biotin on its carrier protein (BCCP) and then the CO(2) group is transferred by the transcarboxylase to acetyl-CoA to form malonyl-CoA.
  Evidence for the pathway: by sequence model
